Integrated transcriptional landscape of central carbon metabolism in Actinobacillus succinogenes TISTR 1994
Process optimization and transcriptomic profiling reveal an inverse relationship between gene expression and succinic acid production from sugarcane leaves. Napapat Sitthikitpanya, et al. Biotechnol Biofuels Bioprod. 2026;19(NA). PMC13037298, F5

Integrated transcriptional landscape of central carbon metabolism in Actinobacillus succinogenes TISTR 1994. Metabolic pathway diagram with superimposed temporal gene expression profiles (0, 6, 9, 15 h) for key genes. Each gene symbol displays four data points representing log2 fold-change (Test2/Test1) at successive time points; positive values (blue-gradient) indicate higher expression in non-optimized conditions, negative values (red gradient) indicate higher expression in optimized conditions. Green-highlighted genes: C4 pathway (succinate biosynthesis); red-highlighted genes: C3 pathways (mixed-acid fermentation)
